Melanin-concentrating hormone receptor 1 (gene MCHR1, UniProt Q99705, HMDBP13925); also called MCH receptor 1, MCH-R1, MCHR-1, G-protein coupled receptor 24, MCH-1R, SLC-1, Somatostatin receptor-like protein, MCH1R, MCHR

Organism: Homo sapiens
Specific function: Receptor for melanin-concentrating hormone, coupled to both G proteins that inhibit adenylyl cyclase and G proteins that activate phosphoinositide hydrolysis.
Domains: 7tm_1 (PF00001)

Pathways:
Neuroactive ligand-receptor interaction (map04080)

Associated metabolites:
Melanin-concentrating hormone

Gene Ontology:
Biological process: positive regulation of calcium ion transport; elevation of cytosolic calcium ion concentration; feeding behavior; G-protein coupled receptor signaling pathway; cell surface receptor signaling pathway; generation of precursor metabolites and energy; adenylate cyclase-inhibiting G-protein coupled receptor signaling pathway; neuropeptide signaling pathway
Cellular component: non-motile cilium; ciliary membrane; neuron projection; plasma membrane; integral to plasma membrane; cilium
Molecular function: neuropeptide receptor activity; melanin-concentrating hormone receptor activity; neuropeptide binding; receptor binding; G protein-coupled receptor activity; protein C-terminus binding; peptide binding; hormone binding

References:
PMID 14702039, PMID 15489334, PMID 10591208, PMID 15461802, PMID 10441476, PMID 15941924, PMID 8977118, PMID 10421367, PMID 16945926, PMID 15166293, PMID 15340116